Type: protein
Organism: Homo sapiens

Targets:
- [this protein] up-regulates the activity of Cullin 3-RBX1-Skp1 (complex) by binding. PMID 24145166
- [this protein] destabilizes CCNE1 by binding. PMID 24145166

Regulator: RHOBTB3
Identifier: O94955
Protein name: Rho-related BTB domain-containing protein 3